MNXR141585: reaction in the MetaNetX namespace

Reaction: NADH + 2 Ferricytochrome c = 2 Ferricytochrome c + NAD(+)
Not balanced or not checked.
Compounds:
- NADH (MNXM10; chebi:57945), C21H27N7O14P2, charge -2, SMILES NC(=O)C1=CN([C@@H]2O[C@H](COP(=O)([O-])OP(=O)([O-])OC[C@H]3O[C@@H](N4C=NC5=C4N=CN=C5N)[C@H](O)[C@@H]3O)[C@@H](O)[C@H]2O)C=CC1
- Ferricytochrome c (MNXM1108007; sabiorkM:1937), C42H52FeN8O6S2, charge 1, SMILES CN=C(O)C(N)CSC(C)C1=C(C)/C2=C/C3=C(C(C)SCC(N)C(=O)[N-]C)C(C)=C(/C=C4NC(=C\C5=N/C(=C\C1=N2)C(C)=C5CCC(=O)O)/C(CCC(=O)[O-])=C\4C)N3.[Fe+3]
- Ferricytochrome c (MNXM731954; biggM:ficytC), C42H52FeN8O6S2, charge 1, SMILES CNC(=O)C(N)CSC(C)C1=C2/C=C3\N=C(/C=C4[N-]C(=C\C5=N/C(=C\C(=C1C)[N-]2)C(C)=C5CCC(=O)O)\C(CCC(=O)O)=C\4C)C(C(C)SCC(N)C(=O)NC)=C3C.[Fe+3]
- NAD(+) (MNXM8; chebi:57540), C21H26N7O14P2, charge -1, SMILES NC(=O)C1=CC=C[N+]([C@@H]2O[C@H](COP(=O)([O-])OP(=O)([O-])OC[C@H]3O[C@@H](N4C=NC5=C4N=CN=C5N)[C@H](O)[C@@H]3O)[C@@H](O)[C@H]2O)=C1
EC numbers: 1.6.99.3 (Deleted entry)

The same reaction in each source database:
- SABIO-RK 13225: NADH + H+ + 2 Ferricytochrome c = NAD+ + 2 Ferrocytochrome c
